# (3R)-Atrochrysone-2-carboxylate
KEGG compound C23123
Also called: (3R)-3,6,8,9-Tetrahydroxy-3-methyl-1-oxo-1,2,3,4-tetrahydroanthracene-2-carboxylate

Properties
Formula: C16H14O7
Exact mass: 318.0740
Mol weight: 318.28

Reactions
(3R)-Atrochrysone-2-carbonyl-[acyl-carrier protein] + H2O <=> (3R)-Atrochrysone-2-carboxylate + Acyl-carrier protein (R13621, EC 3.1.2.34)

Cross-references
PubChem: 522705639
